Pathway figure: Permanent embryo arrest: molecular and cellular concepts.
Paper: Permanent embryo arrest: molecular and cellular concepts. D.H. Betts, et al. Mol Hum Reprod. 2008 Aug;14(8):445-453. PMC2515101, Figure 2:

Caption: p66Shc is proposed to regulate a ROS-mediated, telomere dysfunction pathway that signals permanent embryo arrest.Extracellular stressors such as H2O2 or intracellular mitochondrial ROS production can activate various kinases that subsequently activate p66Shc (serine-36 phosphorylation) leading to its mitochondrial translocation and p66Shc-mediated ROS production and release from the mitochondria that can be partially detoxified by antioxidants. Oxidative stress can also activate the p66Shc-Akt-FOXO pathway, which leads to the activation/inactivation of the forkhead family (FOXO) of transcription factors by post-translational modifications. The effects of acetylation and deacetylation of FOXO appear to be promoter specific, altering (up- or down-regulation) the expression of various genes that will promote permanent cell cycle arrest. Although high levels of intracellular ROS can lead to necrosis or apoptosis, moderate levels of ROS can accelerate telomere shortening and/or cause telomere-uncapping leading to a DNA damage response that activates permanent cell cycle arrest. This cyclic pattern of ROS-mediated activation of p66Shc leads towards continual intracellular ROS production and mitochondrial dysfunction, allowing for a cellular environment favoring mitochondria autophagy or senescence-activation (anti-apoptosis) via a retrograde response and/or other Ca2+-dependent signaling pathways (not shown). HSP90, Heat shock protein 90; PKCβ, protein kinase C β; PP2A, protein phosphatase 2A; Pin 1, peptidyl-prolyl cis/trans isomerase; AKt, protein kinase β.
